B3glct, Thbs1, Pofut2 mouse PMID:36721988
Organism: Mus musculus
Type: Gene Ontology causal activity model
Gene products: B3glct, Pofut2, Thbs1

Activities:
1. activity of Thbs1 [sequence similarity: PMID 36721988]
   occurs in: extracellular region [PMID 36721988]

2. activity of Thbs1 [direct assay: PMID 36721988]
   occurs in: platelet [PMID 36721988]

3. activity of Pofut2 [mutant phenotype: PMID 36721988]
   is causally upstream of or within protein O-linked glycosylation via fucose [mutant phenotype: PMID 36721988]

4. activity of B3glct [mutant phenotype: PMID 36721988]
   is causally upstream of or within protein O-linked glycosylation via fucose [mutant phenotype: PMID 36721988]